Text mining of the figure suggests these Homo sapiens genes: ACE2, TMPRSS2, SRC, TLR4, TREM2, STAT3

Caption: Severe acute respiratory syndrome coronavirus 2 infections and epithelial-mesenchymal transition. Following infection with severe acute respiratory syndrome coronavirus 2 (SARS-CoV-2), alveolar macrophages increase the secretion of cytokines like transforming growth factor-β (TGF-β), interleukin-1β (IL-1β), along with neutrophil extracellular traps (NETs), which promote epithelial-mesenchymal transition (EMT). Under hypoxic conditions, Galectin-1 (Gal-1) can interact with focal adhesion kinase-1 (FAK1) in alveolar type 2 (AT2) epithelial cells, accelerating the differentiation of fibroblasts into myofibroblasts. IL-4 stimulates the autocrine secretion of Gal-3 through the CD98-mediated phosphoinositide 3-kinase (PI3K) alternative activation pathway. Gal-3 activates Toll-like receptor 4 (TLR4) and triggering receptor expressed on myeloid cells 2 (TREM2), triggering NF-κB and signal transducer and activator of transcription 3 (STAT3) pathways that promote extracellular matrix deposition. It also activates the TGF-β1/Smad signaling axis, driving PF development
Paper: Alveolar epithelial cell dysfunction and epithelial-mesenchymal transition in pulmonary fibrosis pathogenesis. Caopei Zheng, et al. Front Mol Biosci. 2025;12(NA). PMC12058482, F4
Pathway figure: Severe acute respiratory syndrome coronavirus 2 infections and epithelial-mesenchymal transition
